Candidate Mus musculus genes, from OCR of the figure and alias matching: Mtr, thf, Bhmt

Caption: The methionine cycle in T cells. After entering T cells, methionine flows into the methionine cycle. The first step of the methionine cycle is the conversion of methionine into S-adenosylmethionine (SAM) by methionine adenosyltransferase II (MATII). SAM is converted into S-adenosylhomocysteine (SAH) after donating a methyl group for methylation reactions. This step is mediated by Methyltransferases (MTs). SAH is then hydrolyzed by S-adenosyl-L-homocysteine hydrolase (SAHH) to generate homocysteine. Finally, homocysteine receives a methyl group from the folate cycle or betaine to become methionine, these reactions are mediated by 5-methyltetrahydrofolate: homocysteine methyltransferase (MTR) and betaine-homocysteine methyltransferase (BHMT) respectively. The methionine cycle is interconnected with three important metabolic pathways by providing substrates. These pathways include the folate cycle, the transsulfuration pathway, the methionine salvage pathway, and polyamine synthesis, all of which support important cellular functions. DMG, dimethylglycine; 5-methyl-THF, 5-methyltetrahydrofolate; THF, tetrahydrofolate; Glu-Cys, γ-glutamylcysteine; GSH, glutathione; MTA, 5′-Methylthioadenosine.
Paper: Methionine cycle-dependent regulation of T cells in cancer immunity. Tian Zhao, et al. Front Oncol. 2022;12:969563. PMC9399763, F1
Pathway figure: Methionine cycle-dependent regulation of T cells in cancer immunity
